BioModels BIOMD0000000636: Nair2015 - Interaction between neuromodulators via GPCRs - Effect on cAMP/PKA signaling (D2 Neuron) (part 3 of 3)

Organism: Mus musculus
Publication: PMID 26468202
Annotated as: GO:0004930, GO:0007212, GO:0090494, GO:0004016

Nair2015 - Interaction between neuromodulators via GPCRs - Effect on cAMP/PKA signaling (D2 Neuron)
This model is described in the article:
Sensing Positive versus Negative Reward Signals through Adenylyl Cyclase-Coupled GPCRs in Direct and Indirect Pathway Striatal Medium Spiny Neurons.
Nair AG, Gutierrez-Arenas O, Eriksson O, Vincent P, Hellgren Kotaleski J.
J. Neurosci. 2015 Oct; 35(41): 14017-14030
Abstract:
Transient changes in striatal dopamine (DA) concentration are considered to encode a reward prediction error (RPE) in reinforcement learning tasks. Often, a phasic DA change occurs concomitantly with a dip in striatal acetylcholine (ACh), whereas other neuromodulators, such as adenosine (Adn), change slowly. There are abundant adenylyl cyclase (AC) coupled GPCRs for these neuromodulators in striatal medium spiny neurons (MSNs), which play important roles in plasticity. However, little is known about the interaction between these neuromodulators via GPCRs. The interaction between these transient neuromodulator changes and the effect on cAMP/PKA signaling via Golf- and Gi/o-coupled GPCR are studied here using quantitative kinetic modeling. The simulations suggest that, under basal conditions, cAMP/PKA signaling could be significantly inhibited in D1R+ MSNs via ACh/M4R/Gi/o and an ACh dip is required to gate a subset of D1R/Golf-dependent PKA activation. Furthermore, the interaction between ACh dip and DA peak, via D1R and M4R, is synergistic. In a similar fashion, PKA signaling in D2+ MSNs is under basal inhibition via D2R/Gi/o and a DA dip leads to a PKA increase by disinhibiting A2aR/Golf, but D2+ MSNs could also respond to the DA peak via other intracellular pathways. This study highlights the similarity between the two types of MSNs in terms of high basal AC inhibition by Gi/o and the importance of interactions between Gi/o and Golf signaling, but at the same time predicts differences between them with regard to the sign of RPE responsible for PKA activation.Dopamine transients are considered to carry reward-related signal in reinforcement learning. An increase in dopamine concentration is associated with an unexpected reward or salient stimuli, whereas a decrease is produced by omission of an expected reward. Often dopamine transients are accompanied by other neuromodulatory signals, such as acetylcholine and adenosine. We highlight the importance of interaction between acetylcholine, dopamine, and adenosine signals via adenylyl-cyclase coupled GPCRs in shaping the dopamine-dependent cAMP/PKA signaling in striatal neurons. Specifically, a dopamine peak and an acetylcholine dip must interact, via D1 and M4 receptor, and a dopamine dip must interact with adenosine tone, via D2 and A2a receptor, in direct and indirect pathway neurons, respectively, to have any significant downstream PKA activation.

81. irrevreaction_20: cAMP + AC5Ca => AC5Ca*ATP
   rate = mw26af457f_7462_4410_a392_e0bbb6071ea5 * mw515fcf69_b724_40d9_84ba_5f92d75ae5a7 * mw1c97b02d_169a_4eb8_bc84_1be57c51a255 * mw7df45520_98cc_4c0b_91a7_c6e7297de98a
   Reactome R-MMU-442715
82. irrevreaction_21: AC5CaGaolfGTP*ATP => cAMP + AC5CaGaolfGTP
   rate = mw26af457f_7462_4410_a392_e0bbb6071ea5 * mwb0a6bd5e_87a0_425c_a5c7_ea69903e0bf3 * mwbae3bd11_0ab4_4587_a931_9c5dc5e777ba
   Reactome R-MMU-170676
   This identifier may not work in the pathway browser, but works properly when entered into reactome.org search bar.
83. irrevreaction_22: cAMP + AC5CaGaolfGTP => AC5CaGaolfGTP*ATP
   rate = mw26af457f_7462_4410_a392_e0bbb6071ea5 * mw034d8151_fae1_4738_b675_39c38a58118d * mw1c97b02d_169a_4eb8_bc84_1be57c51a255 * mw42919ead_5972_4151_85ac_fcc88ca105a6
   Reactome R-MMU-170676
   This identifier may not work in the pathway browser, but works properly when entered into reactome.org search bar.
84. irrevreaction_23: AC5GaolfGTP => AC5 + GaolfGDP
   rate = mw26af457f_7462_4410_a392_e0bbb6071ea5 * mw8db06baf_d8bb_4a1a_b415_2d51fa1e53ba * mwfe9ed415_d5af_469c_a549_d8981f1eb01f
   GO:0003924
85. irrevreaction_24: AC5CaGaolfGTP => AC5Ca + GaolfGDP
   rate = mw26af457f_7462_4410_a392_e0bbb6071ea5 * mw8db06baf_d8bb_4a1a_b415_2d51fa1e53ba * mw42919ead_5972_4151_85ac_fcc88ca105a6
   GO:0003924
86. irrevreaction_25: AC5CaGaiGTP => AC5Ca + GaiGDP
   rate = mw26af457f_7462_4410_a392_e0bbb6071ea5 * mwcabc0868_2435_4850_964b_e3ddee39f5ad * mwed1b3928_8d78_44d1_aee7_9d11d6437cfc
   GO:0003924
87. irrevreaction_26: AC5GaiGTP => AC5 + GaiGDP
   rate = mw26af457f_7462_4410_a392_e0bbb6071ea5 * mwcabc0868_2435_4850_964b_e3ddee39f5ad * mw29ba9e7c_6865_4817_8775_be2dbc29651e
   GO:0003924
88. irrevreaction_27: AC5GaolfGTPGaiGTP => AC5GaiGTP + GaolfGDP
   rate = mw26af457f_7462_4410_a392_e0bbb6071ea5 * mw8db06baf_d8bb_4a1a_b415_2d51fa1e53ba * mwd794c746_c826_4ba1_9e09_a9d1e122d925
   GO:0003924
89. irrevreaction_28: AC5GaolfGTPGaiGTP => AC5GaolfGTP + GaiGDP
   rate = mw26af457f_7462_4410_a392_e0bbb6071ea5 * mwcabc0868_2435_4850_964b_e3ddee39f5ad * mwd794c746_c826_4ba1_9e09_a9d1e122d925
   GO:0003924
90. irrevreaction_29: AC5CaGaolfGTPGaiGTP => AC5CaGaiGTP + GaolfGDP
   rate = mw26af457f_7462_4410_a392_e0bbb6071ea5 * mw8db06baf_d8bb_4a1a_b415_2d51fa1e53ba * mw2badefa3_32e8_4b66_9e69_245d9ec74e33
   GO:0003924
91. irrevreaction_30: AC5CaGaolfGTPGaiGTP => AC5CaGaolfGTP + GaiGDP
   rate = mw26af457f_7462_4410_a392_e0bbb6071ea5 * mwcabc0868_2435_4850_964b_e3ddee39f5ad * mw2badefa3_32e8_4b66_9e69_245d9ec74e33
   GO:0003924
92. irrevreaction_31: AC5GaolfGTPGaiGTP*ATP => GaiGDP + AC5GaolfGTP*ATP
   rate = mw26af457f_7462_4410_a392_e0bbb6071ea5 * mwcabc0868_2435_4850_964b_e3ddee39f5ad * mw0a10f9cb_3f4b_4bfa_ace9_0ecd2bd74b5e
   GO:0003924
93. irrevreaction_32: AC5GaiGTP*ATP => AC5*ATP + GaiGDP
   rate = mw26af457f_7462_4410_a392_e0bbb6071ea5 * mwcabc0868_2435_4850_964b_e3ddee39f5ad * mw2075d2cf_955e_4150_98b8_847103c53845
   GO:0003924
94. irrevreaction_33: AC5GaolfGTPGaiGTP*ATP => AC5GaiGTP*ATP + GaolfGDP
   rate = mw26af457f_7462_4410_a392_e0bbb6071ea5 * mw8db06baf_d8bb_4a1a_b415_2d51fa1e53ba * mw0a10f9cb_3f4b_4bfa_ace9_0ecd2bd74b5e
   GO:0003924
95. irrevreaction_34: AC5GaolfGTP*ATP => AC5*ATP + GaolfGDP
   rate = mw26af457f_7462_4410_a392_e0bbb6071ea5 * mw8db06baf_d8bb_4a1a_b415_2d51fa1e53ba * mw166e3335_56c3_41ef_af0f_b583860991c1
   GO:0003924
96. irrevreaction_35: AC5CaGaolfGTP*ATP => AC5Ca*ATP + GaolfGDP
   rate = mw26af457f_7462_4410_a392_e0bbb6071ea5 * mw8db06baf_d8bb_4a1a_b415_2d51fa1e53ba * mwbae3bd11_0ab4_4587_a931_9c5dc5e777ba
   GO:0003924
97. irrevreaction_36: AC5CaGaolfGTPGaiGTP*ATP => AC5CaGaolfGTP*ATP + GaiGDP
   rate = mw26af457f_7462_4410_a392_e0bbb6071ea5 * mwcabc0868_2435_4850_964b_e3ddee39f5ad * mw07c7392b_8d89_4b94_97c5_59f7e256b6f2
   GO:0003924
98. irrevreaction_37: AC5CaGaiGTP*ATP => AC5Ca*ATP + GaiGDP
   rate = mw26af457f_7462_4410_a392_e0bbb6071ea5 * mwcabc0868_2435_4850_964b_e3ddee39f5ad * mw56dff932_134c_4d88_a611_daad00623fd0
   GO:0003924
99. irrevreaction_38: AC5CaGaolfGTPGaiGTP*ATP => AC5CaGaiGTP*ATP + GaolfGDP
   rate = mw26af457f_7462_4410_a392_e0bbb6071ea5 * mw8db06baf_d8bb_4a1a_b415_2d51fa1e53ba * mw07c7392b_8d89_4b94_97c5_59f7e256b6f2
   GO:0003924
100. irrevreaction_39: PDE4*cAMP => PDE4 + AMP
   rate = mw26af457f_7462_4410_a392_e0bbb6071ea5 * mwa4148cd1_a298_447c_aea8_226688c3f526 * mwf46d3666_f0f3_4f05_9603_d7e6bb69005e
   GO:0004115
101. irrevreaction_40: PDE10*cAMP => PDE10 + AMP
   rate = mw26af457f_7462_4410_a392_e0bbb6071ea5 * mwf633f298_303f_46d1_b644_ae07ae366f45 * mw6e845d87_603e_4463_874d_866f554303df
   GO:0004115
102. irrevreaction_41: PDE10c*cAMP => PDE10c + AMP
   rate = mw26af457f_7462_4410_a392_e0bbb6071ea5 * mwac1bc66c_2623_47e6_a76d_c1629d962be5 * mw1f3b8982_3b8c_42b6_8b0f_49b037cbda43
   GO:0004115
103. irrevreaction_42: PKAc*D32 => D32p34 + PKAc
   rate = mw26af457f_7462_4410_a392_e0bbb6071ea5 * mw2561b5ab_39c9_4453_99d8_f0f37779b63a * mw4179e1ff_9035_4c67_a67c_099e25beb9b0
   GO:0004672
104. irrevreaction_43: PKAc*B56PP2A => B56PP2Ap + PKAc
   rate = mw26af457f_7462_4410_a392_e0bbb6071ea5 * mwe5d8a08f_c74e_4618_892c_41c71a57cade * mwe8cc261d_af39_4e88_8a65_a4994dcea2ff
   GO:0004672
105. irrevreaction_44: B56PP2Ap => B56PP2A
   rate = mw26af457f_7462_4410_a392_e0bbb6071ea5 * mw3a56b314_299f_48d2_a179_97bf6a30f38f * mw9417144e_14b1_40d9_bd4b_ccd9f4714305
   GO:0034049
106. irrevreaction_45: CDK5*D32 => CDK5 + D32p75
   rate = mw26af457f_7462_4410_a392_e0bbb6071ea5 * mwed967767_31e4_4e9e_8117_5372f9f4f79a * mw0130a500_18e9_470f_9fac_70af44dc4a9e
   GO:0097472
107. irrevreaction_46: B56PP2Ap*D32p75 => B56PP2Ap + DARPP32
   rate = mw26af457f_7462_4410_a392_e0bbb6071ea5 * mw6bf18344_b899_4a62_ac8d_5f8bdd4bbe2f * mw3a3e53fb_bbbf_4433_9f75_a12610dbc312
   GO:0004722
108. irrevreaction_47: B72PP2A*D32p75 => B72PP2A + DARPP32
   rate = mw26af457f_7462_4410_a392_e0bbb6071ea5 * mw6af7af00_75ac_4f58_8383_7047a5fb5181 * mw0459271f_3b39_40a4_948f_aed773482cfc
   GO:0004722
109. irrevreaction_48: B72PP2ACa*D32p75 => B72PPA2Ca + DARPP32
   rate = mw26af457f_7462_4410_a392_e0bbb6071ea5 * mw4d0140a3_fd9c_4adb_9be0_63d4612400ee * mw9bfd7713_4c48_492c_8583_006bf1b54a1b
   GO:0004722
110. irrevreaction_49: B56PP2A*D32p75 => B56PP2A + DARPP32
   rate = mw26af457f_7462_4410_a392_e0bbb6071ea5 * mw88c9326a_fbe9_4dd8_aded_b5be3f012691 * mwde741b91_d5bf_44a9_ad45_404d7259d051
   GO:0004722
111. irrevreaction_50: B72PP2ACa*D32p34 => B72PPA2Ca + DARPP32
   rate = mw26af457f_7462_4410_a392_e0bbb6071ea5 * mwdcc4ce84_732d_4f5b_84e2_e5b93617200b * mw8825a609_0983_4fb4_a264_e2f7e43d17b3
   GO:0004722
112. irrevreaction_51: B72PP2A*D32p34 => DARPP32 + B72PP2A
   rate = mw26af457f_7462_4410_a392_e0bbb6071ea5 * mwdcc4ce84_732d_4f5b_84e2_e5b93617200b * mwa9e7a93f_2393_4220_9ac8_79a02d068dc3
   GO:0004722
113. irrevreaction_52: PP2Bc*D32p34 => DARPP32 + PP2Bc
   rate = mw26af457f_7462_4410_a392_e0bbb6071ea5 * mw62c51fcf_c107_4d3c_849e_9b168df54490 * mwcf1bb70c_9d0b_4e82_b58a_6f8e73208af9
   GO:0033192

Rules and equations
- totalActivePKA = mwcfcf2e7f_907a_4d25_812f_6c10a7293859 - mwb320746f_6a8c_4c8b_ae55_23db454339d8
- DAdip = ModelValue_126 + (ModelValue_127 - ModelValue_126) * (1 - 1 / (1 + exp((-ModelValue_125) * time + ModelValue_125 * ModelValue_128)) + 1 / (1 + exp((-ModelValue_125) * time + ModelValue_125 * (ModelValue_128 + ModelValue_129))))
- DApeak = ModelValue_133 + (ModelValue_134 - ModelValue_133) * (1 / (1 + exp((-ModelValue_132) * time + ModelValue_132 * ModelValue_135)) - 1 / (1 + exp((-ModelValue_132) * time + ModelValue_132 * (ModelValue_135 + ModelValue_136))))
- mw3e1a2fbf_37b1_490c_9528_6cb6bbf11b21 = (1 - ModelValue_124 - ModelValue_131) * ModelValue_138 + ModelValue_124 * DAdip + ModelValue_131 * DApeak
- Adnpeak_tmax = ln(ModelValue_141 / ModelValue_142) / (ModelValue_141 - ModelValue_142)
- Adnpeak_normalize = exp((-ModelValue_141) * ModelValue_144) - exp((-ModelValue_142) * ModelValue_144)
- Adnpeak = {0 if time < ModelValue_146; otherwise (exp((-ModelValue_141) * (time - ModelValue_146)) - exp((-ModelValue_142) * (time - ModelValue_146))) / ModelValue_145}
- mwbe974953_e869_4622_b4a8_745555c8d7fd = ModelValue_139 + ModelValue_147 * (ModelValue_140 - ModelValue_139) * Adnpeak

Parameters
mw0060906c_a035_468c_aa1c_130959bcf15a (krD2R*Gi) = 200; mwffa5af7e_9155_4942_9424_cd94ac5018ed (kfD2R*Gi) = 0.055; mw3e479c87_36d8_4cda_a0a2_0ee2b658f51a (krPP2B*CaMCa2) = 3; mw0d101277_e2ba_402c_9635_f10e690a9313 (kfPP2B*CaMCa2) = 1; mwf3c85708_890c_45d1_bcbc_fe90e9ca792f (krPP2BCaMCa2*2Ca) = 10; mwfe873584_629a_46c8_aae9_fdacdb9ad266 (kfPP2BCaMCa2*2Ca) = 0.1; mwd6fae483_ca98_40de_bed9_5e2302f769f3 (krPP2BCaM*2Ca) = 0.91; mwd6652286_f31c_4bfd_a885_ed2f2ca149af (kfPP2BCaM*2Ca) = 0.006; mw4a930624_fcc1_4d08_8e24_9a0082418629 (kfPP1*D32p34) = 0.02; mw7419e1e3_b601_44a8_93ff_e5b31995791e (krPP1*D32p34) = 0.04; mwe2bf9c41_d94e_4ff4_a573_8ac4a12513b0 (kfPP2B*CaMCa4) = 1; mw810d8094_3a3e_494e_bd1b_fcd9e8ef1d17 (krPP2B*CaMCa4) = 3
mw269c014a_6379_44c3_813b_52d8145506e7 (kfB72PP2A*Ca) = 0.0001; mwc4c3d33d_b2b7_4ab2_a171_1864ea638ec0 (krB72PP2A*Ca) = 0.1; mw5557cb87_d4fa_44ba_b006_e67b44862136 (kfPP2B*CaM) = 1; mwe7952ed1_96f3_4d0c_8977_b6a2b4f26665 (krPP2B*CaM) = 30; mw2561b5ab_39c9_4453_99d8_f0f37779b63a (kcatPKAc*D32) = 10; mw5623544e_e7e1_439f_88d3_3b0cbea8ccf5 (kGaolfGTPase) = 30; mwa390f769_ebf1_4023_8af0_1c00e2a9bf82 (kfPP2Bc*D32p34) = 0.005; mw0beb6cc4_36bd_4022_8993_29f981652ebe (krPP2Bc*D32p34) = 1; mwb3fdecfc_6465_4e63_888a_7762f542c790 (kfB56PP2A*D32p75) = 0.0008; mw19a820fb_1581_4bf1_9577_9e20f3296159 (krB56PP2A*D32p75) = 6.4; mwf1c01e00_be7d_4a3b_af91_3dd9ab9cea62 (kfB56PP2Ap*D32p75) = 0.001; mw34b74798_bd70_4456_a53b_9e1e46bb9750 (krB56PP2Ap*D32p75) = 10
mw6bf18344_b899_4a62_ac8d_5f8bdd4bbe2f (kcatB56PP2Ap*D32p75) = 8; mw88c9326a_fbe9_4dd8_aded_b5be3f012691 (kcatB56PP2A*D32p75) = 2.3; mw4d0140a3_fd9c_4adb_9be0_63d4612400ee (kcatB72PP2ACa*D32p75) = 5; mw6af7af00_75ac_4f58_8383_7047a5fb5181 (kcatB72PP2A*D32p75) = 1; mw2226fa14_2b95_45a6_8705_4b38073fc5f7 (kfB72PP2A*D32p75) = 0.0008; mw009f9583_4e96_4672_ab71_0ef4b697aa6f (krB72PP2A*D32p75) = 6.4; mwc44dc346_a522_4680_b81d_77540364e07c (kfB72PP2ACa*D32p75) = 0.001; mw43aa8259_68fc_4f47_ad18_37eaa0a94b5a (krB72PP2ACa*D32p75) = 10; mw62c51fcf_c107_4d3c_849e_9b168df54490 (kcatPP2Bc*D32p34) = 7; mwed967767_31e4_4e9e_8117_5372f9f4f79a (kcatCDK5*D32) = 3; mwd05b4199_53ad_4807_9a8c_d93ce35be857 (kactGi) = 60; mwfcfb91ff_a495_41f9_bdff_fcef779112fd (kGiGTPase) = 30
mw5175a06e_3927_4993_9242_8f76b0aaf42f (kGiback) = 100; mw71a5a1e9_f803_46d7_bf5e_a4965ceef2e0 (kfD2RDA*Gi) = 6.6; mw13378d99_aa94_4d9d_a73e_9ec3830b6212 (krD2RDA*Gi) = 200; mw0a87aca4_d8f3_4058_83d0_7addc7e7b981 (kfPKA*2cAMP) = 0.00026; mwf79c6674_0a76_49e2_973d_6677fa109433 (krPKA*2cAMP) = 1; mw8deeabf3_8313_4e28_90be_ded2d2f045f3 (krPKAc*PKAr) = 10; mw535609a4_02d1_42d0_ba4b_dce4b2136617 (kfPKAc*PKAr) = 0.025; mw36eae1b1_84f0_42c3_ad0d_d27aa571346d (kfPKA2cAMP*2cAMP) = 0.000346; mwad5ebb51_1d46_40a7_b8d6_13ba4a466b92 (krPKA2cAMP*2cAMP) = 1; mw1b9e5266_efac_4696_a213_80f9f83d948a (kfCDK5*D32) = 0.0009; mwa27c20d8_b6ed_4617_a6f6_9af2752d3a33 (krCDK5*D32) = 2; mw0dd72d64_80e1_4f76_a444_fd175dbfab0c (kactGolf) = 30
mwa4148cd1_a298_447c_aea8_226688c3f526 (kcatPDE4*cAMP) = 2; mw1db20a7e_3972_4c3a_83c0_c6fcd7c9cb45 (kfPKAc*D32) = 0.0001; mw4e2575eb_3641_422c_b836_d854958d4d1e (krPKAc*D32) = 8; mw77fab49b_2ba6_4efe_9342_285f4fd3b7fa (kfPDE4*cAMP) = 0.01; mw05f4bef4_5e8d_4a92_bb74_cc0bb4c0260e (krPDE4*cAMP) = 1; mw36cb62c6_0b3c_4d1b_9001_3b37aa7477e2 (krPDE10*cAMP) = 9; mwac1bc66c_2623_47e6_a76d_c1629d962be5 (kcatPDE10c*cAMP) = 10; mwd1b16e73_4fcb_4e4c_9804_3137259ba749 (kfPDE10*cAMP) = 1e-06; mw0b1ccae3_37fa_4a23_a817_cd8fc458dc79 (kfcAMP*PDE10) = 0.1; mw6f753a0e_a7ec_4b4b_bcfc_edb95a3f1296 (krcAMP*PDE10) = 2; mwf633f298_303f_46d1_b644_ae07ae366f45 (kcatcAMP*PDE10) = 3; mw8186cb1d_66c4_4855_bcbb_82d75173ae8a (kcatAC5GaolfGTP*ATP) = 20
mw789c453f_f13d_467f_8f02_d5a714cda15d (kicatAC5GaolfGTP*ATP) = 0.084; mw98b63d59_8744_4e8c_8653_68ae1eb4ad40 (kcatAC5*ATP) = 1; mwaa3af366_350e_4f18_936b_6372dc484f82 (kicatAC5*ATP) = 0.0004; mwe4474191_0c92_406c_a6f5_4a167f541d36 (kcatAC5GaiGTP*ATP) = 0.25; mw17d612a2_c9d5_4251_8122_5f037fc630e3 (kicatAC5GaiGTP*ATP) = 0.00105; mwc728d91d_7616_43db_bd1d_55e49e9c026a (kcatAC5CaGaiGTP*ATP) = 0.125; mwdb2a670f_13fb_4bda_8c72_d706c6bc37e9 (kicatAC5CaGaiGTP*ATP) = 2.8125e-05; mw65cae8fe_0eac_4792_88bf_2dfb441030e5 (kcatAC5Ca*ATP) = 0.5; mw515fcf69_b724_40d9_84ba_5f92d75ae5a7 (kicatAC5Ca*ATP) = 0.00015; mwb0a6bd5e_87a0_425c_a5c7_ea69903e0bf3 (kcatAC5CaGaolfGTP*ATP) = 10; mw034d8151_fae1_4738_b675_39c38a58118d (kicatAC5CaGaolfGTP*ATP) = 0.022; mw80292f32_fd53_4b5d_872a_e21c2d90c52a (kfD2R*DA) = 0.1
mw066c69e2_66da_4621_9180_bce71b7077c3 (kfD2RGi*DA) = 12; mwefa9bb47_f13f_4a21_a62d_a4debcf7b52b (krD2RGi*DA) = 200; mwce0df80f_1563_453d_b33d_a88f6b2c93b7 (krD2R*DA) = 200; mw5301f7f5_60df_4eb9_ba3b_81e6519d1cbb (kcatAC5GaolfGTPGaiGTP*ATP) = 5; mw5f50df8c_48a1_4c29_9e24_cca9a1242ee5 (kicatAC5GaolfGTPGaiGTP*ATP) = 0.006; mw86fd6328_2ac3_4dc0_97a2_698cf44eed12 (kicatAC5CaGaolfGTPGaiGTP*ATP) = 0.00175; mw1a6a8649_d7cb_4379_983a_cca2acac3112 (kcatAC5CaGaolfGTPGaiGTP*ATP) = 2.5; mw9c2302f8_3d47_4247_a338_a02c53fc5331 (kfAC5*ATP) = 0.0001; mwb56b5ab7_47cc_4fbc_b68b_dfdc6be6d7a4 (kfAC5CaGaolfGTP*ATP) = 0.00055; mwa1bc2233_5bb9_4135_88ed_bb51640faec8 (kfAC5CaGaiGTP*ATP) = 5.625e-05; mw00f3118f_5d5a_48d0_bcc4_749d5f9dc73a (kfAC5CaGaolfGTPGaiGTP*ATP) = 0.000175; mw894b221b_266d_4277_ac01_83579ed103e6 (kfCaM*2Ca) = 0.006
mw2f090a45_946b_4587_a3e3_b29f3bb5c6ae (kGolfback) = 100; mw68039b16_b516_4fba_bedd_d4bbc1a23a02 (krCaM*2Ca) = 9.1; mw3a56b314_299f_48d2_a179_97bf6a30f38f (kdpB56PP2Ap) = 0.006; mweb9b200d_dd29_4618_9e73_cddabb464215 (krCaMCa2*2Ca) = 1000; mw2037ae7c_b1dc_4517_a61c_88a1f2bdcd12 (krPKAc*D32p75) = 1; mw690a2134_fb59_4061_be3b_929335ef629b (kfPKAc*B56PP2A) = 0.005; mwc0a23657_7f6c_4e0d_9f11_06b3ab5126f0 (krPKAc*B56PP2A) = 0.3; mw1cc91fa1_3a8e_456d_a05d_6ddd5df00d00 (kfCaMCa2*2Ca) = 0.1; mwe5d8a08f_c74e_4618_892c_41c71a57cade (kcatPKAc*B56PP2A) = 0.1; mw49e66b9c_64bd_428a_9090_15e4132e9781 (kfPKAc*D32p75) = 0.00037; mw72ceb3da_d538_4f25_8e69_f322eb0b5e57 (kfAC5GaolfGTP*ATP) = 0.00105; mw541807fb_7d9f_4788_9f21_cc62846b5826 (kfAC5GaiGTP*ATP) = 6.25e-05
mwb93138ce_a80b_4b26_b927_6b4a00651b64 (kfAC5GaolfGTPGaiGTP*ATP) = 0.0003; mw9510e553_a7fd_4c9a_b284_19b3cc01ae7d (kfAC5Ca*ATP) = 7.5e-05; mw448bd49f_40ad_46c9_81f6_3494057dc37d (kfA2AR*Golf) = 0.005; mwa466eec8_9bc0_44d5_8027_d5925b378429 (krA2AR*Golf) = 1; mwb17941e5_1ad5_42b9_98c6_e62b1a697dbb (kfA2ARAdn*Golf) = 0.005; mw8e4e88b6_60b3_43bd_8f5c_923712ee64ea (krA2ARAdn*Golf) = 1; mwe79f507b_73c9_4056_ae91_6244dcbc49bb (kfB72PP2A*D32p34) = 0.1; mw26206710_ba98_4010_9e5b_c3aae2ce29ec (krB72PP2A*D32p34) = 1; mwb494aae2_da19_4ac0_96e2_0dcd9440edc2 (krAC5X*ATP) = 1; mwdcc4ce84_732d_4f5b_84e2_e5b93617200b (kcatB72PP2A*D32p34) = 0.2; mw0a255671_d9ca_4384_a153_ce17e1111453 (kfAC5XGaolfGTP) = 0.2; mwe737a297_e5be_46ed_af75_ccc7428c3977 (kfAC5Ca) = 0.001
mw1ef56a9a_9d9b_4490_8fcd_53b7e50bf5d6 (kfAC5XGaiGTP) = 50; mwc52aebc2_571c_4f96_84ee_0613ae73db89 (kfAC5XNCGaiGTP) = 0.01; mw649b47b3_4c3a_4ac9_ae94_5c38ccf81e39 (kfAC5XNCGaolfGTP) = 0.002; mwcd307ee9_33da_4303_9c28_644ad2d1630c (krAC5XGaolfGTP) = 0.1; mwddcb8d81_9f5a_457e_a54c_a0c1b1f29f0b (krAC5Ca) = 0.9; mw6ae3f7a6_bf58_475e_930e_6bf7a79f3761 (krAC5XGaiGTP) = 5; mw9330e49a_b214_4807_b614_4241a4a12c43 (krAC5XNCGaiGTP) = 0.01; mwc911f28c_b62f_4269_84ed_d852f6da24f9 (krAC5XNCGaolfGTP) = 0.01; mw8db06baf_d8bb_4a1a_b415_2d51fa1e53ba (krgso) = 0.25; mwcabc0868_2435_4850_964b_e3ddee39f5ad (krgsi) = 30; mw326e0065_b4f6_41ae_b1d0_66092dc5ebb2 (kfPDE10c*cAMP) = 0.13; mwca52f04a_bb5f_4d3f_ba6d_939bbb3895b9 (krPDE10c*cAMP) = 2
mwdad9965c_2334_481f_8544_f1a81385a28e (kfA2AR*Adn) = 0.005; mw3fc2c1ed_0097_4f7f_bcd5_904dc6ad5a56 (kfA2ARGolf*Adn) = 0.005; mwc23d8bf6_2a60_4760_8bf5_c1bab432ab52 (krA2AR*Adn) = 1; mw858f28f3_086a_436b_ba23_4fc7372c8884 (krA2ARGolf*Adn) = 1; DAdip_present = 0; DAdip_steepness = 100; DAdip_minimum = 0.001; DAdip_maximum = 10; DAdip_startTime = 10; DAdip_duration = 1; DApeak_present = 0; DApeak_steepness = 100
DApeak_minimum = 10; DApeak_maximum = 1500; DApeak_startTime = 10; DApeak_duration = 1; DA_basal = 10; Adn_basal = 150; Adnpeak_maximum = 1000; Adnpeak_k1 = 0.01; Adnpeak_k2 = 0.3; Adnpeak_startTime = 2; Adnpeak_present = 0; ModelValue_139 (Initial for Adn_basal) = 150
ModelValue_141 (Initial for Adnpeak_k1) = 0.01; ModelValue_142 (Initial for Adnpeak_k2) = 0.3; ModelValue_140 (Initial for Adnpeak_maximum) = 1000; ModelValue_145 (Initial for Adnpeak_normalize) = 0.859689; ModelValue_147 (Initial for Adnpeak_present) = 0; ModelValue_146 (Initial for Adnpeak_startTime) = 2; ModelValue_144 (Initial for Adnpeak_tmax) = 11.7283; ModelValue_138 (Initial for DA_basal) = 10; ModelValue_129 (Initial for DAdip_duration) = 1; ModelValue_127 (Initial for DAdip_maximum) = 10; ModelValue_126 (Initial for DAdip_minimum) = 0.001; ModelValue_124 (Initial for DAdip_present) = 0
ModelValue_128 (Initial for DAdip_startTime) = 10; ModelValue_125 (Initial for DAdip_steepness) = 100; ModelValue_136 (Initial for DApeak_duration) = 1; ModelValue_134 (Initial for DApeak_maximum) = 1500; ModelValue_133 (Initial for DApeak_minimum) = 10; ModelValue_131 (Initial for DApeak_present) = 0; ModelValue_135 (Initial for DApeak_startTime) = 10; ModelValue_132 (Initial for DApeak_steepness) = 100

Initial assignments
- DAdip_maximum = DA_basal
- DApeak_minimum = DA_basal
- ModelValue_139 = Adn_basal
- ModelValue_141 = Adnpeak_k1
- ModelValue_142 = Adnpeak_k2
- ModelValue_140 = Adnpeak_maximum
- ModelValue_145 = Adnpeak_normalize
- ModelValue_147 = Adnpeak_present
- ModelValue_146 = Adnpeak_startTime
- ModelValue_144 = Adnpeak_tmax
- ModelValue_138 = DA_basal
- ModelValue_129 = DAdip_duration
- ModelValue_127 = DAdip_maximum
- ModelValue_126 = DAdip_minimum
- ModelValue_124 = DAdip_present
- ModelValue_128 = DAdip_startTime
- ModelValue_125 = DAdip_steepness
- ModelValue_136 = DApeak_duration
- ModelValue_134 = DApeak_maximum
- ModelValue_133 = DApeak_minimum
- ModelValue_131 = DApeak_present
- ModelValue_135 = DApeak_startTime
- ModelValue_132 = DApeak_steepness